ESC8 (SGD:S000005377)
GO-CAM causal activity model. Organism: Saccharomyces cerevisiae S288C.

Annotated activities:
- ESC8 acts in heterochromatin formation [PMID 12399377]
- ESC8 acts in sister chromatid cohesion [PMID 27185881]
- ESC8 has no recorded molecular function [GO_REF:0000015]
Other statements:
- ESC8 (located in nucleus) [PMID 12399377]